# chemokine cc
Organism: Homo sapiens
Source: ICELLNET, functional category of intercellular communication
Parent category: ligand

Members (27):
- CCL1, CCL11, CCL13, CCL14, CCL15, CCL16, CCL17, CCL18, CCL19, CCL2, CCL20, CCL21, CCL22, CCL23, CCL24, CCL25, CCL26, CCL27, CCL28, CCL3, CCL3L1, CCL4, CCL4L1, CCL5, CCL7, CCL8, RARRES2